Pathway: protein lipoylation via endogenous pathway
Organism: Bacillus cereus (strain ATCC 10987 / NRS 248)

Class: Protein modification

Sub-pathway: protein N(6)-(lipoyl)lysine from octanoyl-[acyl-carrier-protein]
Member: Lipoyl synthase, gene lipA (BCE_5109), UniProt Q72YB2, EC 2.8.1.8
  [[Fe-S] cluster scaffold protein carrying a second [4Fe-4S](2+) cluster] + N(6)-octanoyl-L-lysyl-[protein] + 2 oxidized [2Fe-2S]-[ferredoxin] + 2 S-adenosyl-L-methionine + 4 H(+) = [[Fe-S] cluster scaffold protein] + N(6)-[(R)-dihydrolipoyl]-L-lysyl-[protein] + 4 Fe(3+) + 2 hydrogen sulfide + 2 5'-deoxyadenosine + 2 L-methionine + 2 reduced [2Fe-2S]-[ferredoxin] [RHEA:16585]
  Cofactors: [4Fe-4S] cluster
  Location: Cytoplasm
  Evidence for the pathway: by sequence model
